EC 1.97.1.9: selenate reductase (cytochrome c)

Other names: selenate reductase
Class: Oxidoreductases (EC 1.-.-.-) > Other oxidoreductases (EC 1.97.-.-) > Other oxidoreductases (EC 1.97.1.-)
Reaction catalysed:
- selenite + A + H2O = selenate + AH2
- selenite + 2 Fe(III)-[cytochrome c] + H2O = 2 Fe(II)-[cytochrome] + selenate + 2 H(+)
Rhea reactions: selenite + A + H2O = selenate + AH2 (RHEA:14029); selenite + 2 Fe(III)-[cytochrome c] + H2O = 2 Fe(II)-[cytochrome] + selenate + 2 H(+) (RHEA:80603)
Comments:
- The periplasmic enzyme from Thauera selenatis is a complex comprising three heterologous subunits (alpha, beta and gamma) that contains a guanylyl molybdenum cofactor, as well as multiple iron-sulfur clusters and heme b.
- The enzyme reduces selenate to selenite using electrons provided by a diheme cytochrome c4, which receives the electrons from the membrane quinone pool via EC 7.1.1.8.
- Nitrate, nitrite, chlorate and sulfate are not substrates.
Cofactors recorded on its proteins: [4Fe-4S] cluster (2), Mo-bis(molybdopterin guanine dinucleotide) (1), [3Fe-4S] cluster (1), heme b (1)

Swiss-Prot proteins (3 in 1 organisms):
- Thauera selenatis: serA (Q9S1H0), serB (Q9S1G9), serC (Q9S1G7)
